Reaction: NADH + Oxo-glutarate-dehydrogenase-lipoyl = a [pyruvate dehydrogenase E2 protein] N6-dihydrolipoyl-L-lysine + NAD(+)
Mass and charge balanced.
Compounds:
- NADH (MNXM10; chebi:57945), C21H27N7O14P2, charge -2, SMILES NC(=O)C1=CN([C@@H]2O[C@H](COP(=O)([O-])OP(=O)([O-])OC[C@H]3O[C@@H](N4C=NC5=C4N=CN=C5N)[C@H](O)[C@@H]3O)[C@@H](O)[C@H]2O)C=CC1
- Oxo-glutarate-dehydrogenase-lipoyl (MNXM727569; seedM:cpd27765), C15H27N2O2S2*2, charge 1, SMILES [*]CC(=O)[C@H](CCCCNC(=O)CCCC[C@H]1CCSS1)[NH2+][*]
- a [pyruvate dehydrogenase E2 protein] N6-dihydrolipoyl-L-lysine (MNXM12830; metacycM:Pyruvate-dehydrogenase-dihydrolipoate), C15H28N2O2S2*2, charge 0, SMILES [*]CC(=O)C(CCCCNC(=O)CCCCC(S)CCS)N[*]
- NAD(+) (MNXM8; chebi:57540), C21H26N7O14P2, charge -1, SMILES NC(=O)C1=CC=C[N+]([C@@H]2O[C@H](COP(=O)([O-])OP(=O)([O-])OC[C@H]3O[C@@H](N4C=NC5=C4N=CN=C5N)[C@H](O)[C@@H]3O)[C@@H](O)[C@H]2O)=C1

The same reaction in each source database:
- ModelSEED: NAD + Pyruvate-dehydrogenase-dihydrolipoate = NADH + H+ + Oxo-glutarate-dehydrogenase-lipoyl

Names: dihydrolipoyl dehydrogenase; 1.8.1.4-RXN.c.ecoexp.Oxo-glutarate-dehydrogenase-lipoyl_Pyruvate-dehydrogenase-dihydrolipoate; 1.8.1.4-RXN.d.maizeexp.Oxo-glutarate-dehydrogenase-lipoyl_Pyruvate-dehydrogenase-dihydrolipoate; 1.8.1.4-RXN.r.maizeexp.Oxo-glutarate-dehydrogenase-lipoyl_Pyruvate-dehydrogenase-dihydrolipoate
EC numbers: 1.8.1.4 (dihydrolipoyl dehydrogenase)
Source identifiers: ModelSEED rxn37575, ModelSEED rxn37898, ModelSEED rxn37903
MetaNetX MNXR182403
